MetaCyc pathway class: 1,4-Dihydroxy-2-Naphthoate Biosynthesis

ModelSEED biochemistry holds 8 reactions in this class.

Broader classes: Demethylmenaquinol-8 Biosynthesis; Phylloquinol Biosynthesis; Demethylmenaquinol-6 Biosynthesis; Demethylmenaquinol Biosynthesis; Menaquinol Biosynthesis; Quinol and Quinone Biosynthesis; Cofactor, Prosthetic Group, Electron Carrier, and Vitamin Biosynthesis

Reactions placed directly in the class:
rxn45134 | unnamed reaction | (nothing) => Chorismate | EC 5.4.4.2
rxn01258 | chorismate hydroxymutase | Chorismate <=> Isochorismate | EC 5.4.4.2, 5.4.99.6; dG'0 0.2 +/- 0.1 kcal/mol (openTECR)
rxn11702 | 2-succinyl-5-enolpyruvyl-6-hydroxy-3-cyclohexene-1-carboxylate synthase | 2-Oxoglutarate + H+ + Isochorismate <=> CO2 + 2-Succinyl-5-enolpyruvyl-6-hydroxy-3-cyclohexene-1-carboxylate | EC 2.2.1.9
rxn11703 | 2-succinyl-6-hydroxy-2,4-cyclohexadiene-1-carboxylate synthase | 2-Succinyl-5-enolpyruvyl-6-hydroxy-3-cyclohexene-1-carboxylate => Pyruvate + SHCHC | EC 4.2.99.20
rxn02832 | (1R,6R)-6-hydroxy-2-succinylcyclohexa-2,4-diene-1-carboxylate hydrolyase (2-succinylbenzoate-forming) | SHCHC => H2O + Succinylbenzoate | EC 4.2.1.113
rxn02831 | O-Succinylbenzoate:CoA ligase (AMP-forming) | ATP + CoA + Succinylbenzoate <=> PPi + AMP + Succinylbenzoyl-CoA | EC 6.2.1.26; dG'0 -3.2 +/- 1.6 kcal/mol (dGPredictor)
rxn05024 | 4-(2-carboxyphenyl)-4-oxobutanoyl-CoA dehydratase (cyclizing) | H+ + Succinylbenzoyl-CoA => H2O + 1,4-Dihydroxy-2-naphthoyl-CoA | EC 4.1.3.36
rxn05023 | 1,4-dihydroxy-2-naphthoyl-CoA hydrolase | H2O + 1,4-Dihydroxy-2-naphthoyl-CoA => CoA + H+ + 1-4-Dihydroxy-2-naphthoate | EC 3.1.2.28; dG'0 -6.9 +/- 0.4 kcal/mol (eQuilibrator)